Relations of Homo sapiens ZRANB2 in Comparative Toxicogenomics Database, through Pathway Commons
This database curates links between chemicals and genes. Its gene-to-gene pairs are inferred by rule, often only because both genes are linked to the same chemical, so the cited papers may not show a direct effect.

ZRANB2 has its expression controlled by FGF2 [PMID 37664457]; NOG [PMID 27188386].
ZRANB2 has its state changed by AQP7 [PMID 11972053, 32274925]; AQP9 [PMID 11972053, 19341753, 32274925]; AS3MT [PMID 28537708, 32274925]; CTSL [PMID 23968587, 32274925]; GSTO1 [PMID 16930657, 32274925]; PNP [PMID 12928150, 19248796, 32274925]; SLCO1B1 [PMID 16479312, 32274925].
ZRANB2 is affected by 2-methylcholine [PMID 21179406]; Delta(9)-tetrahydrocannabinol [PMID 18454173]; FR900359 [PMID 37730182]; Gold [PMID 25523186]; Lactic Acid [PMID 30851411]; aflatoxin B1 [PMID 27153756]; antimycin A [PMID 33512557]; aristolochic acid A [PMID 33212167]; arsenite(3-) [PMID 32274925]; bisphenol A [PMID 29275510, 30816183, 33221593, 34947998, 36232920]; caffeine [PMID 35688186]; copper(II) oxide [PMID 22077320]; copper(II) sulfate [PMID 19549813]; coumarin [PMID 35688186]; cyclosporin A [PMID 25562108]; dicrotophos [PMID 28302478]; disodium selenite [PMID 18175754]; diuron [PMID 35967413]; dorsomorphin [PMID 27188386]; fenpyroximate [PMID 33512557]; hexadecanoic acid [PMID 28073184]; ivermectin [PMID 32959892]; leflunomide [PMID 28988120]; paclitaxel [PMID 15907983]; perfluorooctane-1-sulfonic acid [PMID 27153767, 37528559].
ZRANB2 is affected by pyrimidifen [PMID 33512557]; ribonucleotide; rotenone [PMID 33512557]; tebufenpyrad [PMID 33512557]; testosterone [PMID 33359661]; trichloroethene [PMID 26018768]; trichostatin A [PMID 27188386].